Class: protein

Ligands:
1. ACT001 (inhibitor, inhibition; human; PMID 38526960)
2. LLL12 (inhibitor, inhibition; pIC50 7.0; human; PMID 33689932)
3. SD-36 (inhibitor, inhibition; pKd 7.4; human; PMID 31747516)
4. SD-91 (inhibitor, binding; pKd 7.6; human; PMID 34141084)
5. SD-91 (inhibitor, binding; pKi 8.3; human; PMID 34141084)
6. [this target] inhibitor 8q (inhibitor, binding; pKd 7.0; human; PMID 30472602)
7. TTI-101 (inhibitor, inhibition; human; PMID 28533225)
8. WP1066 (inhibitor, inhibition; pIC50 5.8; human; PMID 34055214)
9. YZ-35 (inhibitor, inhibition; pKd 6.7; human; PMID 40637021)
10. compound 16 [PMID: 38526960] (inhibitor, inhibition; human; PMID 38526960)
11. compound 6f [PMID: 35476936] (inhibitor, binding; pKd 6.3; human; PMID 35476936)
12. compound 8u [PMID: 31999451] (inhibitor, binding; pKd 6.3; human; PMID 31999451)
13. KT-333 (binding; human; PROTAC degrader)
14. SD-965 (binding; human; PROTAC degrader; PMID 41871272)
15. lirodegimod (binding; human)

Target: signal transducer and activator of transcription 3
Family: STAT transcription factors
Genes: human STAT3; mouse Stat3; rat Stat3